Reactions and enzymes of one metabolic pathway
1. triethylamine + NADPH + H+ + O2 = triethylamine N-oxide + NADP+ + H2O
   enzyme:  (EC 1.14.13); flavin-containing monooxygenase (EC 1.14.13.8) [Homo sapiens FMO1, FMO3, FMO5; Mus musculus Fmo1, Fmo3, Fmo5]
   note: natural substrates
   ids: MetaCyc RXN-13590; BRENDA BS415393
2. diethylamine + dioxygen + NADPH = diethylamine N-oxide + H2O + NADP+
   enzyme:  (EC 1.14.13)
   note: natural substrates
   ids: MetaCyc RXN-13591
3. H+ + ethylamine + dioxygen + NADPH = acetaldehyde + ammonium + NADP+ + H2O
   enzyme:  (EC 1.14.13)
   note: natural substrates
   ids: MetaCyc RXN-13592
4. triethylamine N-oxide = diethylamine + acetaldehyde
   enzyme:  (EC 4.1.2)
   note: natural substrates
   ids: MetaCyc RXN-13593
5. diethylamine N-oxide + H+ = ethylamine + acetaldehyde
   enzyme:  (EC 4.1.2)
   note: natural substrates
   ids: MetaCyc RXN-13594
6. acetaldehyde + CoA + NAD+ = acetyl-CoA + NADH + H+
   enzyme: acetaldehyde dehydrogenase (acetylating) (EC 1.2.1.10) [Escherichia coli K-12 mhpF, adhE, eutE]; hexadecanal dehydrogenase (acylating) (EC 1.2.1.42); butanal dehydrogenase (EC 1.2.1.57); propanal dehydrogenase (CoA-propanoylating) (EC 1.2.1.87)
   note: natural substrates
   ids: KEGG R00228; MetaCyc ACETALD-DEHYDROG-RXN; SABIO-RK 163; BRENDA BR36771
Gene names in square brackets are Swiss-Prot proteins with that EC number.

Pathway: triethylamine degradation (MetaCyc pathway; reactions matched in BKMS-react)